alkaline phosphatase (EC 3.1.3.1): catalytic mechanism

Alkaline phosphatases are zinc and magnesium containing metalloenzymes which function optimally at high pH. They are found in all organisms except some plants, in the periplasmic space (E. coli), in vacuoles (fungi) or GPI-anchored to the external cell membrane (mammals). Alkaline phosphatase-type activity is involved in many cell processes, including metabolism of glycerolipids, folate, and xenobiotics. They cleave phosphomonoester bonds from various substrates, such as the end of a DNA molecule.
Reference protein: Alkaline phosphatase, phoA (P00634) of Escherichia coli (strain K12)
Reaction: water (CHEBI:15377) + phosphate monoester dianion (CHEBI:67140) => alcohol (CHEBI:30879) + hydrogenphosphate (CHEBI:43474)

Mechanism proposal 1 (rating 3 of 3): A metal-activated water molecule deprotonates the nucleophilic serine residue. Serine attacks the phosphomonoester in a substitution reaction which eliminates the alcohol. The alcohol anion deprotonates water, which initiates a nucleophilic attack on the covalently bound phosphorus in a substitution reaction which eliminates serine as an anion. Serine then deprotonates water to regenerate the starting state of the enzyme. There have been suggestions that the magnesium ion in the active site is essential for catalysis (PMID:10873454), but more recent evidence suggests it is not directly involved in the catalytic mechanism (PMID:18851975).
Step 1. Metal activated water deprotonates Ser102.
Step 2. Ser102 initiates a nucleophilic attack on the phosphoric monoester in a substitution reaction which eliminates the alcohol as an anionic species.
Step 3. The alcohol anion deprotonates water, which initiates a nucleophilic attack on the covalently bound phosphorous in a substitution reaction which eliminates serine as an anion.
Step 4. Ser102 deprotonates water to regenerate the starting state of the enzyme.
Chemical components: enzyme-substrate complex formation, intermediate terminated, overall product formed, bimolecular nucleophilic substitution, hydrolysis, enzyme-substrate complex cleavage, native state of enzyme regenerated, dephosphorylation, overall reactant used, intermediate formation, proton transfer
References: Mutations at histidine 412 alter zinc binding and eliminate transferase activity in Escherichia coli alkaline phosphatase. (PMID:7989332); Trapping and visualization of a covalent enzyme–phosphate intermediate (PMID:9253408); A revised mechanism for the alkaline phosphatase reaction involving three metal ions (PMID:10873454); A Model of the Transition State in the Alkaline Phosphatase Reaction (PMID:10085061); Kinetic and X-ray structural studies of three mutant E. coli alkaline phosphatases: insights into the catalytic mechanism without the nucleophile ser102 (PMID:9533886); Metal Specificity Is Correlated with Two Crucial Active Site Residues inEscherichia coliAlkaline Phosphatase†,‡ (PMID:15938627); Trapping the tetrahedral intermediate in the alkaline phosphatase reaction by substitution of the active site serine with threonine (PMID:17008720); High-Resolution Analysis of Zn2+ Coordination in the Alkaline Phosphatase Superfamily by EXAFS and X-ray Crystallography (PMID:22056344); Coordination sphere of the third metal site is essential to the activity and metal selectivity of alkaline phosphatases (PMID:19916164); Comparative Enzymology in the Alkaline Phosphatase Superfamily to Determine the Catalytic Role of an Active-Site Metal Ion (PMID:18851975)

Catalytic residues:
- Arg188 (Arg166 in PDB 1alk chain A, CATH 3.40.720.10): activator, electrostatic stabiliser, hydrogen bond donor
- Thr177 (Thr155 in PDB 1alk chain A, CATH 3.40.720.10): metal ligand
- Glu344 (Glu322 in PDB 1alk chain A, CATH 3.40.720.10): metal ligand
- Asp349 (Asp327 in PDB 1alk chain A, CATH 3.40.720.10): metal ligand
- His353 (His331 in PDB 1alk chain A, CATH 3.40.720.10): metal ligand
- Asp391 (Asp369 in PDB 1alk chain A, CATH 3.40.720.10): metal ligand
- His392 (His370 in PDB 1alk chain A, CATH 3.40.720.10): metal ligand
- His434 (His412 in PDB 1alk chain A, CATH 3.40.720.10): metal ligand
- Asp175 (Asp153 in PDB 1alk chain A, CATH 3.40.720.10): metal ligand
- Ser124 (Ser102 in PDB 1alk chain A, CATH 3.40.720.10): hydrogen bond acceptor, hydrogen bond donor, metal ligand, nucleofuge, nucleophile, proton acceptor, proton donor
- Lys350 (Lys328 in PDB 1alk chain A, CATH 3.40.720.10): metal ligand
- Asp73 (Asp51 in PDB 1alk chain A, CATH 3.40.720.10): metal ligand
